Caption: Biosynthetic pathway of serotonin and melatonin in plants. Serotonin, melatonin and IAA synthesized from Tryptophan. SER is synthesized from tryptophan by two enzymes, tryptophan decarboxylase (TDC) and tryptamine 5-hydroxylase (T5H). Serotonin is converted in to melatonin by two enzymes, serotonin N-acetyl transferase and Hydroxyo-methyl transferase. Recent report suggests that exogenously applied melatonin raises Indole-3-acetic acid levels in roots of etiolated seedlings of Brassica juncea.
Paper: Indoleamines and calcium channels influence morphogenesis in in vitro cultures of Mimosa pudica L. Akula Ramakrishna, et al. Plant Signal Behav. 2009 Dec;4(12):1136-1141. PMC2819438, F1
Pathway figure: Biosynthetic pathway of serotonin and melatonin in plants
